# yhaBC

Organism: Escherichia coli K-12 MG1655
Source: RegulonDB 14.5
Location: 3267854-3269602, forward strand
Promoter sequences: the transcription start is the capital letter

Genes in order:
1. yhaB (b3120): protein YhaB
2. yhaC (b3121): uncharacterized protein YhaC

Transcription units:
- yhaB, yhaC. Weak evidence.
